Caption: Alzheimer's disease. Schematic representation of amyloidogenic and nonamyloidogenic processing of APP. (A) Under physiologic conditions, APP is processed by both the α- and β-secretases, each event followed by cleavage by γ-secretase, and an equilibrium exists in which Aβ aggregates do not accumulate. (B) However, when there is excess PE, β- and γ-secretase activity is increased, which shifts the equilibrium toward the amyloidogenic pathway thus driving the accumulation and aggregation of Aβ. (C) In contrast, when PE is limiting (i.e., psd1Δ yeast), α-secretase activity is increased thus promoting the nonamyloidogenic pathway. How PE mechanistically alters the activity of the assorted secretases is presently unclear. The thickness of the arrows indicates the relative activity of a particular enzyme. APP-α is a cleavage product of α-secretase; APP-β is a cleavage product of β-secretase.
Paper: Phosphatidylethanolamine Metabolism in Health and Disease. Elizabeth Calzada, et al. Int Rev Cell Mol Biol. ;321:29-88. PMC4778737, F4
Pathway figure: Alzheimer's disease
